chloral:NAD(P)+ oxidoreductase
KEGG reaction R07104

## Equation
Chloral hydrate + NAD+ <=> Trichloroacetate + NADH + H+

## Compounds
- NAD+ (C00003, C21H28N7O14P2)
- NADH (C00004, C21H29N7O14P2)
- H+ (C00080, H)
- Chloral hydrate (C06899, C2H3Cl3O2)
- Trichloroacetate (C11150, C2HCl3O2)

## Substrate-product pairs
- NAD+ / NADH (RC00001)
- Chloral hydrate / Trichloroacetate (RC01735)

## Pathways
- Metabolism of xenobiotics by cytochrome P450 (map00980)

## Enzymes
- aldehyde dehydrogenase [NAD(P)+] (EC 1.2.1.5)

## Orthologs
- aldehyde dehydrogenase (NAD(P)+) (ALDH3, K00129): human ALDH3A1, ALDH1A3, ALDH3B1, ALDH3B2
